allolactose (cpd22252) in ModelSEED biochemistry

formula C12H22O11, charge 0, mass 342.0; SMILES OC[C@H]1O[C@@H](OC[C@H]2OC(O)[C@H](O)[C@@H](O)[C@@H]2O)[C@H](O)[C@@H](O)[C@H]1O; InChIKey DLRVVLDZNNYCBX-VDGMBKLFSA-N

Synonyms: beta-D-galactopyranosyl-(1->6)-D-glucopyranose

MetaCyc ALLOLACTOSE

Formed in:
- H2O [inside] + ATP [inside] + allolactose [outside] => ADP [inside] + Phosphate [inside] + H+ [inside] + allolactose [inside] (rxn18482, EC 3.6.3.18)
- LACT <=> allolactose (rxn26312, EC 3.2.1.-, 5.4.1.-)
- allolactose [outside] <=> allolactose [inside] (rxn29371)
- H+ [outside] + allolactose [outside] <=> H+ [inside] + allolactose [inside] (rxn29539)
Consumed in:
- allolactose + PD00763 <=> MONOMER0-159 (rxn28135)